Reactions with no subsystem in Pseudomonas aeruginosa UCBPP-PA14 (part 1 of 5)
Subsystem of Pseudomonas aeruginosa PA14 (BioModels MODEL2205090001), a genome-scale metabolic model of Pseudomonas aeruginosa UCBPP-PA14. It holds 573 reactions and 392 genes.

1. 3 Hydroxyacyl ACPCoA Transacylase (3HAACOAT100), EC 2.4.1.-
   (R)-3-Hydroxydecanoyl-[acyl-carrier protein] + Coenzyme A ⇌ Acyl carrier protein + (R)-Hydroxydecanoyl-CoA  (cytosol)
   Genes: PA14_54830 or PA14_19100

2. 3 Hydroxyacyl ACPCoA Transacylase (3HAACOAT120), EC 2.4.1.-
   (R)-3-Hydroxydodecanoyl-[acyl-carrier protein] + Coenzyme A ⇌ Acyl carrier protein + (R)-3-Hydroxydodecanoyl-CoA  (cytosol)
   Genes: PA14_54830 or PA14_19100

3. 3 Hydroxyacyl ACPCoA Transacylase (3HAACOAT140), EC 2.4.1.-
   (R)-3-Hydroxytetradecanoyl-[acyl-carrier protein] + Coenzyme A ⇌ Acyl carrier protein + (R)-3-hydroxytetradecanoyl-coa  (cytosol)
   Genes: PA14_54830 or PA14_19100

4. 3 Hydroxyacyl ACPCoA Transacylase (3HAACOAT60), EC 2.4.1.-
   (R)-3-Hydroxyhexanoyl-[acyl-carrier protein] + Coenzyme A ⇌ Acyl carrier protein + (R)-Hydroxyhexanoyl-CoA  (cytosol)
   Genes: PA14_54830 or PA14_19100

5. 3 Hydroxyacyl ACPCoA Transacylase (3HAACOAT80), EC 2.4.1.-
   (R)-3-Hydroxyoctanoyl-[acyl-carrier protein] + Coenzyme A ⇌ Acyl carrier protein + (R)-Hydroxyoctanoyl-CoA  (cytosol)
   Genes: PA14_54830 or PA14_19100

6. Acyl-[acyl-carrier-protein] synthetase (n-C14:0) (AACPS1), EC 6.2.1.20
   Acyl carrier protein + ATP + Tetradecanoate (n-C14:0) → AMP + Myristoyl-ACP (n-C14:0ACP) + Diphosphate  (cytosol)
   Genes: PA14_25670

7. 3-oxoacyl-[acyl-carrier-protein] synthase (n-C16:0) (3OAS160), EC 2.3.1.86, 2.3.1.179, 2.3.1.41
   H+ + Malonyl-[acyl-carrier protein] + Myristoyl-ACP (n-C14:0ACP) → 3-Oxohexadecanoyl-[acyl-carrier protein] + Acyl carrier protein + CO2  (cytosol)
   Genes: PA14_25690 or PA14_43690 or PA14_46490

8. Acyl-[acyl-carrier-protein] synthetase  (n-C14:1) (AACPS2), EC 6.2.1.20
   Acyl carrier protein + ATP + Tetradecenoate (n-C14:1) → AMP + Diphosphate + Cis-tetradec-7-enoyl-[acyl-carrier protein] (n-C14:1)  (cytosol)
   Genes: PA14_25670

9. 3-oxoacyl-[acyl-carrier-protein] synthase (n-C16:1) (3OAS161), EC 2.3.1.41
   H+ + Malonyl-[acyl-carrier protein] + Cis-tetradec-7-enoyl-[acyl-carrier protein] (n-C14:1) → 3-oxo-cis-palm-9-eoyl-[acyl-carrier protein] + Acyl carrier protein + CO2  (cytosol)
   Genes: PA14_43690

10. 3-oxoacyl-[acyl-carrier-protein] reductase (n-C16:1) (3OAR161), EC 1.1.1.100
   3-oxo-cis-palm-9-eoyl-[acyl-carrier protein] + H+ + Nicotinamide adenine dinucleotide phosphate - reduced → (R)-3-hydroxy-cis-palm-9-eoyl-[acyl-carrier protein] + Nicotinamide adenine dinucleotide phosphate  (cytosol)
   Genes: PA14_25660

11. 3-hydroxyacyl-[acyl-carrier-protein] dehydratase (n-C16:1) (3HAD161), EC 4.2.1.61, 4.2.1.59
   (R)-3-hydroxy-cis-palm-9-eoyl-[acyl-carrier protein] → H2O + Trans-3-cis-9-palmitoleoyl-[acyl-carrier protein]  (cytosol)
   Genes: PA14_17190

12. Enoyl-[acyl-carrier-protein] reductase (NADH) (n-C16:1) (EAR161x), EC 1.3.1.9, 1.3.1.10
   H+ + Nicotinamide adenine dinucleotide - reduced + Trans-3-cis-9-palmitoleoyl-[acyl-carrier protein] → Cis-hexadec-9-enoyl-[acyl-carrier protein] (n-C16:1) + Nicotinamide adenine dinucleotide  (cytosol)
   Genes: PA14_41170

13. 3-oxoacyl-[acyl-carrier-protein] synthase (n-C18:1) (3OAS181), EC 2.3.1.179, 2.3.1.41
   H+ + Cis-hexadec-9-enoyl-[acyl-carrier protein] (n-C16:1) + Malonyl-[acyl-carrier protein] → 3-oxo-cis-vacc-11-enoyl-[acyl-carrier protein] + Acyl carrier protein + CO2  (cytosol)
   Genes: PA14_43690

14. 3-oxoacyl-[acyl-carrier-protein] reductase (n-C18:1) (3OAR181), EC 1.1.1.100
   3-oxo-cis-vacc-11-enoyl-[acyl-carrier protein] + H+ + Nicotinamide adenine dinucleotide phosphate - reduced → (R)-3-hydroxy-cis-vacc-11-enoyl-[acyl-carrier protein] + Nicotinamide adenine dinucleotide phosphate  (cytosol)
   Genes: PA14_25660

15. 3-hydroxyacyl-[acyl-carrier-protein] dehydratase (n-C18:1) (3HAD181), EC 4.2.1.61, 4.2.1.59
   (R)-3-hydroxy-cis-vacc-11-enoyl-[acyl-carrier protein] → H2O + Trans-3-cis-11-vacceoyl-[acyl-carrier protein]  (cytosol)
   Genes: PA14_17190

16. Enoyl-[acyl-carrier-protein] reductase (NADH) (n-C18:1) (EAR181x), EC 1.3.1.9, 1.3.1.10
   H+ + Nicotinamide adenine dinucleotide - reduced + Trans-3-cis-11-vacceoyl-[acyl-carrier protein] → Nicotinamide adenine dinucleotide + Cis-octadec-11-enoyl-[acyl-carrier protein] (n-C18:1)  (cytosol)
   Genes: PA14_41170

17. Acyl-(acyl carrier protein):phosphate acyltransferase (C18:1) (ACPPAT181), EC 2.3.1.15
   H+ + Cis-octadec-11-enoyl-[acyl-carrier protein] (n-C18:1) + Phosphate → Acyl carrier protein + Octadecanoyl-phosphate (n-C18:1)  (cytosol)
   Genes: PA14_25670 and PA14_25640

18. Acyl-[acyl-carrier-protein] synthetase  (n-C16:0) (AACPS3), EC 6.2.1.20
   Acyl carrier protein + ATP + Hexadecanoate (n-C16:0) → AMP + Palmitoyl-ACP (n-C16:0ACP) + Diphosphate  (cytosol)
   Genes: PA14_25670

19. 3-oxoacyl-[acyl-carrier-protein] synthase (n-C18:0) (3OAS180), EC 2.3.1.41
   H+ + Malonyl-[acyl-carrier protein] + Palmitoyl-ACP (n-C16:0ACP) → 3-Oxooctadecanoyl-[acyl-carrier protein] + Acyl carrier protein + CO2  (cytosol)
   Genes: PA14_43690

20. 3-oxoacyl-[acyl-carrier-protein] reductase (n-C18:0) (3OAR180), EC 1.1.1.100
   3-Oxooctadecanoyl-[acyl-carrier protein] + H+ + Nicotinamide adenine dinucleotide phosphate - reduced ⇌ (R)-3-Hydroxyoctadecanoyl-[acyl-carrier protein] + Nicotinamide adenine dinucleotide phosphate  (cytosol)
   Genes: PA14_25660

21. Acyl-[acyl-carrier-protein] synthetase  (n-C16:1) (AACPS4)
   Acyl carrier protein + ATP + Hexadecenoate (n-C16:1) → AMP + Cis-hexadec-9-enoyl-[acyl-carrier protein] (n-C16:1) + Diphosphate  (cytosol)
   Genes: PA14_25670

22. Acyl-(acyl carrier protein):phosphate acyltransferase (C16:1) (ACPPAT161), EC 2.3.1.15
   H+ + Cis-hexadec-9-enoyl-[acyl-carrier protein] (n-C16:1) + Phosphate → Acyl carrier protein + Hexadecanoyl-phosphate (n-C16:1)  (cytosol)
   Genes: PA14_25670 and PA14_25640

23. Acyl-[acyl-carrier-protein] synthetase  (n-C18:1) (AACPS5)
   Acyl carrier protein + ATP + Octadecenoate (n-C18:1) → AMP + Cis-octadec-11-enoyl-[acyl-carrier protein] (n-C18:1) + Diphosphate  (cytosol)
   Genes: PA14_25670

24. 1-octadec-7-enoyl-sn-glycerol 3-phosphate O-acyltransferase (n-C18:1) (AGPAT181), EC 2.3.1.51
   1-octadec-11-enoyl-sn-glycerol 3-phosphate + Cis-octadec-11-enoyl-[acyl-carrier protein] (n-C18:1) → Acyl carrier protein + 1,2-dioctadec-11-enoyl-sn-glycerol 3-phosphate  (cytosol)
   Genes: PA14_00060 or PA14_56570

25. Acyl-[acyl-carrier-protein] synthetase  (n-C18:0) (AACPS6), EC 6.2.1.20
   Acyl carrier protein + ATP + Octadecanoate (n-C18:0) → AMP + Octadecanoyl-ACP (n-C18:0ACP) + Diphosphate  (cytosol)
   Genes: PA14_25670

26. Acyl-(acyl carrier protein):phosphate acyltransferase (C18:0) (ACPPAT180), EC 2.3.1.15
   H+ + Octadecanoyl-ACP (n-C18:0ACP) + Phosphate → Acyl carrier protein + Octadecanoyl-phosphate (n-C18:0)  (cytosol)
   Genes: PA14_25670 and PA14_25640

27. Acyl-[acyl-carrier-protein] synthetase  (n-C12:0) (AACPS7), EC 6.2.1.
   Acyl carrier protein + ATP + Dodecanoate (n-C12:0) → AMP + Dodecanoyl-ACP (n-C12:0ACP) + Diphosphate  (cytosol)
   Genes: PA14_25670

28. 3-oxoacyl-[acyl-carrier-protein] synthase (n-C14:0) (3OAS140), EC 2.3.1.86, 2.3.1.179, 2.3.1.41
   Dodecanoyl-ACP (n-C12:0ACP) + H+ + Malonyl-[acyl-carrier protein] → 3-Oxotetradecanoyl-[acyl-carrier protein] + Acyl carrier protein + CO2  (cytosol)
   Genes: PA14_25690 or PA14_43690 or PA14_46490

29. Acyl-[acyl-carrier-protein] synthetase  (n-C10:0) (AACPS8), EC 6.2.1.20
   Acyl carrier protein + ATP + Decanoate (n-C10:0) → AMP + Decanoyl-ACP (n-C10:0ACP) + Diphosphate  (cytosol)
   Genes: PA14_25670

30. 3-oxoacyl-[acyl-carrier-protein] synthase (n-C12:0) (3OAS120), EC 2.3.1.86, 2.3.1.179, 2.3.1.41
   Decanoyl-ACP (n-C10:0ACP) + H+ + Malonyl-[acyl-carrier protein] → 3-Oxododecanoyl-[acyl-carrier protein] + Acyl carrier protein + CO2  (cytosol)
   Genes: PA14_25690 or PA14_43690 or PA14_46490

31. Acyl-[acyl-carrier-protein] synthetase  (n-C8:0) (AACPS9), EC 6.2.1.
   Acyl carrier protein + ATP + Octanoate (n-C8:0) → AMP + Octanoyl-ACP (n-C8:0ACP) + Diphosphate  (cytosol)
   Genes: PA14_25670

32. 3-oxoacyl-[acyl-carrier-protein] synthase (n-C10:0) (3OAS100), EC 2.3.1.86, 2.3.1.179, 2.3.1.41
   H+ + Malonyl-[acyl-carrier protein] + Octanoyl-ACP (n-C8:0ACP) → 3-Oxodecanoyl-[acyl-carrier protein] + Acyl carrier protein + CO2  (cytosol)
   Genes: PA14_25690 or PA14_43690 or PA14_46490

33. UDP N acetylglucosamine acyltransferase  hydroxydecanoyl (UAGAAT2_1), EC 2.3.1.129
   (R)-3-Hydroxydecanoyl-[acyl-carrier protein] + UDP-N-acetyl-D-glucosamine ⇌ Acyl carrier protein + UDP-3-O-(3OH-C10:0)-N-acetylglucosamine (Pseudomonas aeruginosa)  (cytosol)
   Genes: PA14_25670 and PA14_17210

34. 3 Hydroxyacyl ACPCoA Transacylase (3HAACOAT141), EC 2.4.1.-
   (R)-3-hydroxy-cis-myristol-7-eoyl-[acyl-carrier protein] + Coenzyme A ⇌ Acyl carrier protein + (R)-3-hydroxy-cis-myristol-7-eoyl-CoA  (cytosol)
   Genes: PA14_54830 or PA14_19100

35. 3 Hydroxyacyl ACPCoA Transacylase (3HAACOAT121), EC 2.4.1.-
   (R)-3-hydroxy-cis-dodec-5-enoyl-[acyl-carrier protein] + Coenzyme A ⇌ Acyl carrier protein + (R)-Hydroxydodecanoyl-5-en-CoA  (cytosol)
   Genes: PA14_54830 or PA14_19100

36. [acyl-carrier-protein] phosphodiesterase (ACPpds), EC 3.1.4.14
   Acyl carrier protein + H2O → Apoprotein + H+ + Pantetheine 4'-phosphate  (cytosol)
   Genes: PA14_56600

37. Acyl-carrier protein synthase (ACPS1), EC 2.7.8.7
   Apoprotein + Coenzyme A → Acyl carrier protein + H+ + Adenosine 3',5'-bisphosphate  (cytosol)
   Genes: PA14_49340

38. 3',5'-bisphosphate nucleotidase (BPNT), EC 3.1.3.7, 3.1.3.97
   H2O + Adenosine 3',5'-bisphosphate → AMP + Phosphate  (cytosol)
   Genes: PA14_68370

39. R  Hydroxyacyl CoANADP oxidoreductase (RHACOAR121d5), EC 1.1.1.100
   3 oxo 5Z dodedecenyl CoA + H+ + Nicotinamide adenine dinucleotide phosphate - reduced ⇌ (R)-Hydroxydodecanoyl-5-en-CoA + Nicotinamide adenine dinucleotide phosphate  (cytosol)
   Genes: PA14_25660

40. R  Hydroxyacyl CoANADP oxidoreductase (RHACOAR141d7), EC 1.1.1.100
   3 oxo 7Z tetradecenyl CoA + H+ + Nicotinamide adenine dinucleotide phosphate - reduced ⇌ (R)-3-hydroxy-cis-myristol-7-eoyl-CoA + Nicotinamide adenine dinucleotide phosphate  (cytosol)
   Genes: PA14_25660

41. Fatty-acyl-ACP hydrolase (FA80ACPHi), EC 3.1.2.21
   H2O + Octanoyl-ACP (n-C8:0ACP) → Acyl carrier protein + H+ + Octanoate (n-C8:0)  (cytosol)
   Genes: PA14_56600

42. Lipoyl(octanoyl) transferase (LIPOCT), EC 2.3.1.181
   H+ + Octanoyl-ACP (n-C8:0ACP) → Acyl carrier protein + Octanoate (protein bound)  (cytosol)
   Genes: PA14_12120

43. Lipoate synthase (LIPOS), EC 2.8.1.8
   Octanoate (protein bound) + [4Fe-4S] iron-sulfur cluster + 2 S-Adenosyl-L-methionine + H+ + Nicotinamide adenine dinucleotide → Lipoate (protein bound) + [2Fe-2S] iron-sulfur cluster + 2 5'-Deoxyadenosine + 2 Fe2+ + 2 L-Methionine + Nicotinamide adenine dinucleotide - reduced  (cytosol)
   Genes: PA14_12130

44. Biotin synthase (BTS5), EC 2.8.1.6
   [2Fe-2S] iron-sulfur cluster + S-Adenosyl-L-methionine + Dethiobiotin → [2Fe-1S] desulfurated iron-sulfur cluster + Biotin + 5'-Deoxyadenosine + H+ + L-Methionine  (cytosol)
   Genes: PA14_06500

45. ISC [2Fe-2S] regeneration (I2FE2SR), EC 2.8.1.7
   [2Fe-1S] desulfurated iron-sulfur cluster + IscS with bound sulfur + IscU scaffold protein → 4 H+ + IscS sulfur acceptor protein + IscU with bound [2Fe-2S] cluster  (cytosol)
   Genes: (PA14_14730 or PA14_37830) and PA14_14740

46. ISC Cysteine desulfuration (ICYSDS), EC 2.8.1.7
   IscS sulfur acceptor protein + L-Cysteine → IscS with bound sulfur + L-Alanine  (cytosol)
   Genes: PA14_14730 or PA14_37830

47. Changed stoichiometry from original (RNA, Glycogen, Formula Wts), scaled (BIOMASS_PA14_v27M)
   0.0127329 DATP + 0.0250501 DCTP + 0.0250501 DGTP + 0.0127329 DTTP + 0.161116 CTP + 0.161058 GTP + 0.0818728 UTP + 0.511459 L-Alanine + 0.334718 L-Arginine + 0.116304 L-Asparagine + 0.23376 L-Aspartate + 0.0442179 L-Cysteine + 0.266984 L-Glutamine + 0.188682 L-Glutamate + 0.367824 Glycine + 0.095543 L-Histidine + 0.183382 L-Isoleucine + 0.54511 L-Leucine + 0.12681 L-Lysine + 0.0904991 L-Methionine + 0.155476 L-Phenylalanine + 0.22318 L-Proline + 0.243866 L-Serine + 0.185158 L-Threonine + 0.0656049 L-Tryptophan + 0.111113 L-Tyrosine + 0.300757 L-Valine + 0.181524 Glycogen + 0.0440332 Phosphatidylethanolamine (dihexadecanoyl, n-C16:0) + 0.00190522 Phosphatidylethanolamine (dioctadecanoyl, n-C18:0) + 0.0186792 Phosphatidylethanolamine (dihexadec-9enoyl, n-C16:1) + 0.0627923 Phosphatidylethanolamine (dioctadec-11-enoyl, n-C18:1) + 0.00125238 pe170cyc + 0.00278455 pe190cyc + 0.011562 Phosphatidylglycerol (dihexadecanoyl, n-C16:0) + 0.000388243 Phosphatidylglycerol (dioctadecanoyl, n-C18:0) + 0.00349713 Phosphatidylglycerol (dihexadec-9-enoyl, n-C16:1) + 0.0106414 Phosphatidylglycerol (dioctadec-11-enoyl, n-C18:1) + 0.000729427 pg170cyc + 0.00145885 pg190cyc + 0.00723622 Cardiolipin (tetrahexadecanoyl, n-C16:0) + 0.000348176 Cardiolipin (tetraoctadecanoyl, n-C18:0) + 0.00383481 Cardiolipin (tetrahexadec-9-enoyl, n-C16:1) + 0.0109469 Cardiolipin (tetraoctadec-11-enoyl, n-C18:1) + 0.000494264 clpn170cyc + 0.000900876 clpn190cyc + 0.0629017 Peptidoglycan polymer (n subunits) (Pseudomonas aeruginosa) + 0.0218083 Pseudomonas aeruginosa LPS core + KDO2-lipidA + 0.0760532 Putrescine + 0.000262925 Ubiquinol-9 + 0.000262925 5,10-Methylenetetrahydrofolate + 0.000197197 Coenzyme A + 0.000262925 Thiamine diphosphate + 0.000262925 [2Fe-2S] iron-sulfur cluster + 70.4959 ATP + 66.0235 H2O → 70.4139 H+ + 0.561556 Diphosphate + 70.4139 ADP + 70.4139 Phosphate  (cytosol)

48. Changed stoichiometry from original (RNA, Glycogen, Formula Wts), scaled (BIOMASS_PA14_v27M_ANA)
   0.0127329 DATP + 0.0250501 DCTP + 0.0250501 DGTP + 0.0127329 DTTP + 0.161116 CTP + 0.161058 GTP + 0.0818728 UTP + 0.511459 L-Alanine + 0.334718 L-Arginine + 0.116304 L-Asparagine + 0.23376 L-Aspartate + 0.0442179 L-Cysteine + 0.266984 L-Glutamine + 0.188682 L-Glutamate + 0.367824 Glycine + 0.095543 L-Histidine + 0.183382 L-Isoleucine + 0.54511 L-Leucine + 0.12681 L-Lysine + 0.0904991 L-Methionine + 0.155476 L-Phenylalanine + 0.22318 L-Proline + 0.243866 L-Serine + 0.185158 L-Threonine + 0.0656049 L-Tryptophan + 0.111113 L-Tyrosine + 0.300757 L-Valine + 0.181524 Glycogen + 0.044065 Phosphatidylethanolamine (dihexadecanoyl, n-C16:0) + 0.0019066 Phosphatidylethanolamine (dioctadecanoyl, n-C18:0) + 0.0186926 Phosphatidylethanolamine (dihexadec-9enoyl, n-C16:1) + 0.0628377 Phosphatidylethanolamine (dioctadec-11-enoyl, n-C18:1) + 0.00125329 pe170cyc + 0.00278656 pe190cyc + 0.0115703 Phosphatidylglycerol (dihexadecanoyl, n-C16:0) + 0.000388524 Phosphatidylglycerol (dioctadecanoyl, n-C18:0) + 0.00349966 Phosphatidylglycerol (dihexadec-9-enoyl, n-C16:1) + 0.0106491 Phosphatidylglycerol (dioctadec-11-enoyl, n-C18:1) + 0.000729953 pg170cyc + 0.00145991 pg190cyc + 0.00724145 Cardiolipin (tetrahexadecanoyl, n-C16:0) + 0.000348428 Cardiolipin (tetraoctadecanoyl, n-C18:0) + 0.00383758 Cardiolipin (tetrahexadec-9-enoyl, n-C16:1) + 0.0109548 Cardiolipin (tetraoctadec-11-enoyl, n-C18:1) + 0.000494621 clpn170cyc + 0.000901526 clpn190cyc + 0.0629017 Peptidoglycan polymer (n subunits) (Pseudomonas aeruginosa) + 0.0218083 Pseudomonas aeruginosa LPS core + KDO2-lipidA + 0.0760532 Putrescine + 0.000262925 Ubiquinol-9 + 0.000262925 5,10-Methylenetetrahydrofolate + 0.000197197 Coenzyme A + 0.000262925 [2Fe-2S] iron-sulfur cluster + 70.4959 ATP + 66.0235 H2O → 70.4139 H+ + 0.561556 Diphosphate + 70.4139 ADP + 70.4139 Phosphate  (cytosol)

49. THZPSN3_PA, EC 2.8.1.10
   ATP + Dehydroglycine + 1-deoxy-D-xylulose 5-phosphate + 3 H+ + IscS with bound sulfur + Nicotinamide adenine dinucleotide phosphate - reduced → AMP + 2-[(2R,5Z)-2-Carboxy-4-methylthiazol-5(2H)-ylidene]ethyl phosphate + 2 H2O + IscS sulfur acceptor protein + Nicotinamide adenine dinucleotide phosphate + Diphosphate  (cytosol)
   Genes: PA14_67580 and PA14_04980

50. TENI
   2-[(2R,5Z)-2-Carboxy-4-methylthiazol-5(2H)-ylidene]ethyl phosphate → 2-(2-Carboxy-4-methylthiazol-5-yl)ethyl phosphate  (cytosol)

51. TMPPP_PA, EC 2.5.1.3
   2-Methyl-4-amino-5-hydroxymethylpyrimidine diphosphate + 2-(2-Carboxy-4-methylthiazol-5-yl)ethyl phosphate → CO2 + Diphosphate + Thiamin monophosphate + H+  (cytosol)
   Genes: PA14_12400

52. THMPPi, EC 3.1.3.1, 3.6.1.-
   H2O + Thiamin monophosphate → Phosphate + Thiamin  (cytosol)
   Genes: PA14_65420 or PA14_21410

53. MoaD sulfuration (nadh, assumed) (MOADSUx), EC 2.8.1.7
   IscS with bound sulfur + MoaD Protein with bound AMP + Nicotinamide adenine dinucleotide - reduced → AMP + IscS sulfur acceptor protein + MoaD Protein with thiocarboxylate + Nicotinamide adenine dinucleotide  (cytosol)
   Genes: (PA14_14730 or PA14_37830) and PA14_13240

54. Molybdopterin synthase (MPTS), EC 2.8.1.12
   Cyclic pyranopterin monophosphate + Cu2+ + 2 MoaD Protein with thiocarboxylate → 5 H+ + 2 MoaD Protein with carboxylate + Molybdopterin  (cytosol)
   Genes: PA14_13240 and PA14_13250

55. Molybdopterin synthase sulfurylase (MPTSS)
   ATP + H+ + MoaD Protein with carboxylate → MoaD Protein with bound AMP + Diphosphate  (cytosol)
   Genes: PA14_61670

56. Molybdopterin adenylyltransferase (MPTAT), EC 2.7.7.75
   ATP + H+ + Molybdopterin → Adenylated molybdopterin + Diphosphate  (cytosol)
   Genes: PA14_24900

57. Bis-molybdenum cofactor synthase (BMOCOS), EC 2.10.1.1
   Molybdenum cofactor + Adenylated molybdopterin → AMP + Bis-molybdenum cofactor + Cu2+  (cytosol)
   Genes: PA14_24910

58. Bis-molybdopterin guanine dinucleotide synthase (single GDP) (BMOGDS1), EC 2.7.7.77
   Bis-molybdenum cofactor + GTP + H+ → Bis-molybdopterin mono-guanine dinucleotide + Diphosphate  (cytosol)
   Genes: PA14_24890

59. Bis-molybdopterin guanine dinucleotide synthase (BMOGDS2), EC 2.7.7.77
   Bis-molybdopterin mono-guanine dinucleotide + GTP + H+ → Bis-molybdopterin guanine dinucleotide + Diphosphate  (cytosol)
   Genes: PA14_24890

60. Molybdenum cofactor synthase (MOCOS), EC 2.10.1.1
   2 H+ + Molybdate + Adenylated molybdopterin → AMP + Cu2+ + H2O + Molybdenum cofactor  (cytosol)
   Genes: PA14_24910

61. ISC [2Fe-2S] Synthesis II (I2FE2SS2), EC 2.8.1.7
   Flavin adenine dinucleotide reduced + 2 Fe2+ + 2 IscS with bound sulfur + IscU with bound [2Fe-2S] cluster → IscU with two bound [2Fe-2S] clusters + Flavin adenine dinucleotide oxidized + 6 H+ + 2 IscS sulfur acceptor protein  (cytosol)
   Genes: PA14_14730 and PA14_14740

62. ISC 4Fe 4S Reduction (I4FE4SRfdx)
   2 Ferredoxin oxided form 2Fe 2S + 4 H+ + IscU with two bound [2Fe-2S] clusters → 2 Ferredoxin oxided form 2Fe 2S + IscU with bound [4Fe-4S] cluster  (cytosol)
   Genes: PA14_14800 and PA14_14740

63. Ferredoxin oxidoreductase (FRDO4r), EC 1.18.1.2
   2 Ferredoxin oxided form 2Fe 2S + H+ + Nicotinamide adenine dinucleotide phosphate ⇌ 2 Ferredoxin oxided form 2Fe 2S + Nicotinamide adenine dinucleotide phosphate - reduced  (cytosol)
   Genes: PA14_14800 and PA14_61060

64. Ferredoxin oxidoreductase (FRDO7r), EC 1.18.1.2
   2 Ferredoxin oxided form 2Fe 2S + H+ + Nicotinamide adenine dinucleotide ⇌ 2 Ferredoxin oxided form 2Fe 2S + Nicotinamide adenine dinucleotide - reduced  (cytosol)
   Genes: PA14_14800 and PA14_61060

65. ISC [4Fe-4S] Transfer (I4FE4ST)
   IscU with bound [4Fe-4S] cluster + 4 H+ → [4Fe-4S] iron-sulfur cluster + IscU scaffold protein  (cytosol)
   Genes: PA14_14750 and PA14_14740

66. ISC 2Fe 2S Synthesis (I2FE2SSfdx), EC 2.8.1.7
   2 Ferredoxin oxided form 2Fe 2S + 2 Fe2+ + 2 IscS with bound sulfur + IscU scaffold protein → 2 Ferredoxin oxided form 2Fe 2S + 4 H+ + 2 IscS sulfur acceptor protein + IscU with bound [2Fe-2S] cluster  (cytosol)
   Genes: PA14_14800 and PA14_14750 and (PA14_14730 or PA14_37830) and PA14_14740

67. ISC [2Fe-2S] Transfer (I2FE2ST)
   IscU with bound [2Fe-2S] cluster + 4 H+ → [2Fe-2S] iron-sulfur cluster + IscU scaffold protein  (cytosol)
   Genes: PA14_14750 and PA14_14740

68. ISC 2Fe 2S Synthesis II (I2FE2SS2fdx), EC 2.8.1.7
   2 Ferredoxin oxided form 2Fe 2S + 2 Fe2+ + 2 IscS with bound sulfur + IscU with bound [2Fe-2S] cluster → 2 Ferredoxin oxided form 2Fe 2S + 4 H+ + 2 IscS sulfur acceptor protein + IscU with two bound [2Fe-2S] clusters  (cytosol)
   Genes: PA14_14800 and PA14_14750 and (PA14_14730 or PA14_37830) and PA14_14740

69. Biotin acetyl CoA carboxylase ligase (BACCL), EC 6.2.1.11, 6.3.4.10, 6.3.4.11, 6.3.4.15, 6.3.4.9
   ATP + Biotin + H+ → Biotinyl 5 AMP + Diphosphate  (cytosol)
   Genes: PA14_08620

70. 5'-deoxyadenosine nuclosidase (5DOAN)
   5'-Deoxyadenosine + H2O → 5'-deoxyribose + Adenine  (cytosol)

71. Methionine oxidation (spontaneous) (METOX1s)
   Hydrogen peroxide + L-Methionine → H2O + L-Methionine Sulfoxide  (cytosol)
   Genes: PA_s0001

72. Methionine oxidation 2 (spontaneous) (METOX2s)
   Hydrogen peroxide + L-Methionine → H2O + L-methionine-R-sulfoxide  (cytosol)
   Genes: PA_s0001

73. L-methionine-R-sulfoxide reductase (METSOXR2), EC 1.8.4.14, 1.8.4.11
   L-methionine-R-sulfoxide + Reduced thioredoxin → H2O + L-Methionine + Oxidized thioredoxin  (cytosol)
   Genes: ((PA14_66330 or PA14_27570) and PA14_69200) or ((PA14_66330 or PA14_27570) and PA14_11340)

74. Fatty-acyl-ACP hydrolase (FA100ACPHi), EC 3.1.2.21
   Decanoyl-ACP (n-C10:0ACP) + H2O → Acyl carrier protein + Decanoate (n-C10:0) + H+  (cytosol)
   Genes: PA14_56600

75. Acyl-(acyl carrier protein):phosphate acyltransferase (C12:0) (ACPPAT120), EC 2.3.1.15
   Dodecanoyl-ACP (n-C12:0ACP) + H+ + Phosphate → Acyl carrier protein + Dodecanoly-phosphate (n-C12:0)  (cytosol)
   Genes: PA14_25670 and PA14_25640

76. Acyl-phosphate:glycerol-3-phosphate acyltransferase (C12:0) (APG3PAT120), EC 2.3.1.15
   Dodecanoly-phosphate (n-C12:0) + Glycerol 3-phosphate → 1-dodecanoyl-sn-glycerol 3-phosphate + H+ + Phosphate  (cytosol)
   Genes: PA14_07580

77. 1-tetradecanoyl-sn-glycerol 3-phosphate O-acyltransferase (n-C12:0) (AGPAT120), EC 2.3.1.51
   1-dodecanoyl-sn-glycerol 3-phosphate + Dodecanoyl-ACP (n-C12:0ACP) → Acyl carrier protein + 1,2-didodecanoyl-sn-glycerol 3-phosphate  (cytosol)
   Genes: PA14_00060 or PA14_56570

78. CDP-diacylglycerol synthetase (n-C12:0) (DASYN120), EC 2.7.7.41
   CTP + H+ + 1,2-didodecanoyl-sn-glycerol 3-phosphate → CDP-1,2-didodecanoylglycerol + Diphosphate  (cytosol)
   Genes: PA14_17120

79. Phosphatidylglycerol synthase (n-C12:0) (PGSA120), EC 2.7.8.5
   CDP-1,2-didodecanoylglycerol + Glycerol 3-phosphate → CMP + H+ + Phosphatidylglycerophosphate (didodecanoyl, n-C12:0)  (cytosol)
   Genes: PA14_30670

80. Phosphatidylglycerol phosphate phosphatase (n-C14:0) (PGPP120), EC 3.1.3.27
   H2O + Phosphatidylglycerophosphate (didodecanoyl, n-C12:0) → Phosphatidylglycerol (didodecanoyl, n-C12:0) + Phosphate  (cytosol)
   Genes: PA14_11470

81. Phosphatidylserine syntase (n-C12:0) (PSSA120), EC 2.7.8.8
   CDP-1,2-didodecanoylglycerol + L-Serine → CMP + H+ + Phosphatidylserine (didodecanoyl, n-C12:0)  (cytosol)
   Genes: PA14_62120

82. Phosphatidylserine decarboxylase (n-C12:0) (PSD120), EC 4.1.1.65
   H+ + Phosphatidylserine (didodecanoyl, n-C12:0) → CO2 + Phosphatidylethanolamine (didodecanoyl, n-C12:0)  (cytosol)
   Genes: PA14_65500

83. Acylphosphatase (C12:0) (APH120), EC 3.6.1.7
   Dodecanoly-phosphate (n-C12:0) + H2O → Dodecanoate (n-C12:0) + 2 H+ + Phosphate  (cytosol)
   Genes: PA14_51920

84. Fatty-acyl-ACP hydrolase (FA120ACPHi), EC 3.1.2.21
   Dodecanoyl-ACP (n-C12:0ACP) + H2O → Acyl carrier protein + Dodecanoate (n-C12:0) + H+  (cytosol)
   Genes: PA14_56600

85. Glycerol-3-phosphate acyltransferase (C12:0) (G3PAT120), EC 2.3.1.15
   Dodecanoyl-ACP (n-C12:0ACP) + Glycerol 3-phosphate → 1-dodecanoyl-sn-glycerol 3-phosphate + Acyl carrier protein  (cytosol)
   Genes: PA14_16860

86. Acyl-phosphate:glycerol-3-phosphate acyltransferase (C18:0) (APG3PAT180), EC 2.3.1.15
   Glycerol 3-phosphate + Octadecanoyl-phosphate (n-C18:0) → 1-octadecanoyl-sn-glycerol 3-phosphate + H+ + Phosphate  (cytosol)
   Genes: PA14_07580

87. 1-octadecanoyl-sn-glycerol 3-phosphate O-acyltransferase (n-C18:0) (AGPAT180), EC 2.3.1.51
   1-octadecanoyl-sn-glycerol 3-phosphate + Octadecanoyl-ACP (n-C18:0ACP) → Acyl carrier protein + 1,2-dioctadecanoyl-sn-glycerol 3-phosphate  (cytosol)
   Genes: PA14_00060 or PA14_56570

88. CDP-diacylglycerol synthetase (n-C18:0) (DASYN180), EC 2.7.7.41
   CTP + H+ + 1,2-dioctadecanoyl-sn-glycerol 3-phosphate → CDP-1,2-dioctadecanoylglycerol + Diphosphate  (cytosol)
   Genes: PA14_17120

89. Phosphatidylglycerol synthase (n-C18:0) (PGSA180), EC 2.7.8.5
   CDP-1,2-dioctadecanoylglycerol + Glycerol 3-phosphate → CMP + H+ + Phosphatidylglycerophosphate (dioctadecanoyl, n-C18:0)  (cytosol)
   Genes: PA14_30670

90. Phosphatidylglycerol phosphate phosphatase (n-C18:0) (PGPP180), EC 3.1.3.27
   H2O + Phosphatidylglycerophosphate (dioctadecanoyl, n-C18:0) → Phosphatidylglycerol (dioctadecanoyl, n-C18:0) + Phosphate  (cytosol)
   Genes: PA14_11470

91. Phosphatidylserine syntase (n-C18:0) (PSSA180), EC 2.7.8.8
   CDP-1,2-dioctadecanoylglycerol + L-Serine → CMP + H+ + Phosphatidylserine (dioctadecanoyl, n-C18:0)  (cytosol)
   Genes: PA14_62120

92. Phosphatidylserine decarboxylase (n-C18:0) (PSD180), EC 4.1.1.65
   H+ + Phosphatidylserine (dioctadecanoyl, n-C18:0) → CO2 + Phosphatidylethanolamine (dioctadecanoyl, n-C18:0)  (cytosol)
   Genes: PA14_65500

93. Acylphosphatase (C18:0) (APH180), EC 3.6.1.7
   H2O + Octadecanoyl-phosphate (n-C18:0) → 2 H+ + Octadecanoate (n-C18:0) + Phosphate  (cytosol)
   Genes: PA14_51920

94. Glycerol-3-phosphate acyltransferase (C18:0) (G3PAT180), EC 2.3.1.15
   Glycerol 3-phosphate + Octadecanoyl-ACP (n-C18:0ACP) → 1-octadecanoyl-sn-glycerol 3-phosphate + Acyl carrier protein  (cytosol)
   Genes: PA14_16860

95. CDP-diacylglycerol synthetase (n-C18:1) (DASYN181), EC 2.7.7.41
   CTP + H+ + 1,2-dioctadec-11-enoyl-sn-glycerol 3-phosphate → CDP-1,2-dioctadec-11-enoylglycerol + Diphosphate  (cytosol)
   Genes: PA14_17120

96. Phosphatidylglycerol synthase (n-C18:1) (PGSA181), EC 2.7.8.5
   CDP-1,2-dioctadec-11-enoylglycerol + Glycerol 3-phosphate → CMP + H+ + Phosphatidylglycerophosphate (dioctadec-11-enoyl, n-C18:1)  (cytosol)
   Genes: PA14_30670

97. Phosphatidylglycerol phosphate phosphatase (n-C18:1) (PGPP181), EC 3.1.3.27
   H2O + Phosphatidylglycerophosphate (dioctadec-11-enoyl, n-C18:1) → Phosphatidylglycerol (dioctadec-11-enoyl, n-C18:1) + Phosphate  (cytosol)
   Genes: PA14_11470